MNXR202946: 3-aminoavenalumate diazotase

Reaction: nitrite + H(+) + ATP + 3-amino-4-hydroxybenzoate = diphosphate + 3-diazo-4-hydroxybenzoate + AMP + H2O
Mass and charge balanced.
EC numbers: 6.7.1.2 (3-aminoavenalumate diazotase)

The same reaction in each source database:
- Rhea 79007: 3-amino-4-hydroxybenzoate + nitrite + ATP + H(+) = 3-diazo-4-hydroxybenzoate + AMP + diphosphate + H2O
